# adhesion G protein-coupled receptor L4
KEGG ortholog K04595
Symbol: ADGRL4, ELTD1

## Functional classification
- KEGG Orthology (KO) > Brite Hierarchies > Protein families: metabolism > Peptidases and inhibitors
- KEGG Orthology (KO) > Brite Hierarchies > Protein families: signaling and cellular processes > G protein-coupled receptors
- Peptidases and inhibitors > Mixed peptidases > Family P2
- G protein-coupled receptors > Adhesion receptor family > Latrophilin

## Genes in model organisms
- Homo sapiens (human): ADGRL4
- Mus musculus (house mouse): Adgrl4
- Rattus norvegicus (rat): Adgrl4
- Danio rerio (zebrafish): adgrl4

## Cross-references
- TC: 9.A.14.6.3

## References
- Nechiporuk T et al. ETL, a novel seven-transmembrane receptor that is developmentally regulated in the heart. ETL is a member of the secretin family and belongs to the epidermal growth factor-seven-transmembrane subfamily. J Biol Chem 276:4150-7 (2001) doi:10.1074/jbc.M004814200
